Organism: Homo sapiens
Source: PhosphoSitePlus disease-associated sites

Proteins with increased modification (1):
- CTNNB1 (catenin beta 1): S552-p increased (chronic ulcerative colitis (CUC), ulcerative colitis associated dysplasia (UCD), colitis-associated cancer (CAC)); PMID 20580720

Disease: colonic inflamation
